MNXR143304: Phosphatidyl N methylethanolamine N methyltransferase (yeast specific)

Reaction: 100 S-adenosyl-L-homocysteine (MNXM1102167) + Phosphatidylcholine (yeast specific) (MNXM12651) = 100 S-adenosyl-L-methionine (MNXM1363767) + Phosphatidyl N dimethylethanolamine (MNXM739990)
Not balanced or not checked.
Compounds:
- S-adenosyl-L-homocysteine (MNXM1102167; chebi:57856), C14H20N6O5S, charge 0, SMILES NC1=NC=NC2=C1N=CN2[C@@H]1O[C@H](CSCC[C@H]([NH3+])C(=O)[O-])[C@@H](O)[C@H]1O
- Phosphatidylcholine (yeast specific) (MNXM12651; biggM:pc_SC)
- S-adenosyl-L-methionine (MNXM1363767; chebi:59789), C15H23N6O5S, charge 1, SMILES C[S+](CC[C@H]([NH3+])C(=O)[O-])C[C@H]1O[C@@H](N2C=NC3=C2N=CN=C3N)[C@H](O)[C@@H]1O
- Phosphatidyl N dimethylethanolamine (MNXM739990; biggM:ptd2meeta_SC)

The same reaction in each source database:
- BiGG PMETM_SC (Phosphatidyl N methylethanolamine N methyltransferase (yeast specific)): S-Adenosyl-L-homocysteine + H+ + 0.01 Phosphatidylcholine  yeast specific C4040H7844N100O800P100 = S-Adenosyl-L-methionine + 0.01 Phosphatidyl N dimethylethanolamine C3940H7644N100O800P100
